(3R,6R)-3-isopropenyl-4-hydroxy-hexano-6-lactone (cpd22539) in ModelSEED biochemistry

formula C10H16O3, charge 0, mass 184.0; SMILES C=C(C)[C@@H]1CCC(C)(O)OC(=O)C1; InChIKey ZZVPZXLETLTSEB-HNHGDDPOSA-N

Synonyms: (4R)-7-hydroxy-4-isoprenyl-7-methyl-2-oxo-oxepanone; (4R)-7-hydroxy-7-methyl-4-(prop-1-en-2-yl)oxepan-2-one

MetaCyc CPD-10059

Formed in:
- NADPH + O2 + H+ + (1S,4R)-1-Hydroxy-2-oxolimonene => H2O + NADP + (3R,6R)-3-isopropenyl-4-hydroxy-hexano-6-lactone (rxn25557, EC 1.14.13.105)
Consumed in:
- (3R,6R)-3-isopropenyl-4-hydroxy-hexano-6-lactone => H+ + (3R)-3-Isopropenyl-6-oxoheptanoate (rxn25558)